Menaquinone biosynthesis in Clavibacter michiganensis subsp. michiganensis (strain NCPPB 382)

Class: Quinol/quinone metabolism

Member: 2-succinyl-5-enolpyruvyl-6-hydroxy-3-cyclohexene-1-carboxylate synthase, gene menD (CMM_2812), UniProt A5CUV9, EC 2.2.1.9
  isochorismate + 2-oxoglutarate + H(+) = 5-enolpyruvoyl-6-hydroxy-2-succinyl-cyclohex-3-ene-1-carboxylate + CO2 [RHEA:25593]
  Cofactors: Mg(2+), Mn(2+), thiamine diphosphate
  Evidence for the pathway: by sequence model
